D-galactonate degradation in Escherichia coli (strain K12)

Class: Carbohydrate acid metabolism

Sub-pathway: D-glyceraldehyde 3-phosphate and pyruvate from D-galactonate
Step 1 of 3: D-galactonate dehydratase, gene dgoD (b4478), UniProt Q6BF17, EC 4.2.1.6
  D-galactonate = 2-dehydro-3-deoxy-D-galactonate + H2O [RHEA:18649]
  Cofactors: Mg(2+)
  Function: Catalyzes the dehydration of D-galactonate to 2-keto-3-deoxy-D-galactonate.
  Evidence for the pathway: experimental (PMID:324806)
Step 2 of 3: 2-dehydro-3-deoxygalactonokinase, gene dgoK (b3693), UniProt P31459, EC 2.7.1.58
  2-dehydro-3-deoxy-D-galactonate + ATP = 2-dehydro-3-deoxy-6-phospho-D-galactonate + ADP + H(+) [RHEA:16525]
Step 3 of 3: 2-dehydro-3-deoxy-6-phosphogalactonate aldolase, gene dgoA (b4477), UniProt Q6BF16, EC 4.1.2.21
  2-dehydro-3-deoxy-6-phospho-D-galactonate = D-glyceraldehyde 3-phosphate + pyruvate [RHEA:24464] PMID:17981470
  Function: Involved in the degradation of galactose via the DeLey-Doudoroff pathway. Catalyzes the reversible, stereospecific retro-aldol cleavage of 2-keto-3-deoxy-6-phosphogalactonate (KDPGal) to pyruvate and D-glyceraldehyde-3-phosphate. In the synthetic direction, it catalyzes the addition of pyruvate to electrophilic aldehydes with re-facial selectivity. It can use a limited number of aldehyde substrates, including D-glyceraldehyde-3-phosphate (natural substrate), D-glyceraldehyde, glycolaldehyde, 2-pyridinecarboxaldehyde, D-ribose, D-erythrose and D-threose. It efficiently catalyzes aldol addition only using pyruvate as the nucleophilic component and accepts both stereochemical configurations at C2 of the electrophile.
